acetone + NADH + O2 + H(+) = hydroxyacetone + NAD(+) + H2O
Rhea reaction RHEA:55788

Left side:
- acetone: CHEBI:15347; formula C3H6O, charge 0; SMILES CC(C)=O
- NADH [NADH(2−)]: CHEBI:57945; formula C21H27N7O14P2, charge -2; SMILES NC(=O)C1=CN([C@@H]2O[C@H](COP(=O)([O-])OP(=O)([O-])OC[C@H]3O[C@@H](n4cnc5c(N)ncnc54)[C@H](O)[C@@H]3O)[C@@H](O)[C@H]2O)C=CC1
- O2 [dioxygen]: CHEBI:15379; formula O2, charge 0; SMILES O=O
- H(+) [hydron]: CHEBI:15378; formula H, charge 1; SMILES [H+]
Right side:
- hydroxyacetone: CHEBI:27957; formula C3H6O2, charge 0; SMILES CC(=O)CO
- NAD(+) [NAD(1−)]: CHEBI:57540; formula C21H26N7O14P2, charge -1; SMILES NC(=O)c1ccc[n+]([C@@H]2O[C@H](COP(=O)([O-])OP(=O)([O-])OC[C@H]3O[C@@H](n4cnc5c(N)ncnc54)[C@H](O)[C@@H]3O)[C@@H](O)[C@H]2O)c1
- H2O [water]: CHEBI:15377; formula H2O, charge 0; SMILES O
Reaction SMILES (left to right): CC(C)=O.NC(=O)C1=CN([C@@H]2O[C@H](COP(=O)([O-])OP(=O)([O-])OC[C@H]3O[C@@H](N4C=NC5=C4N=CN=C5N)[C@H](O)[C@@H]3O)[C@@H](O)[C@H]2O)C=CC1.O=O.[H+]>>CC(=O)CO.NC(=O)C1=CC=C[N+]([C@@H]2O[C@H](COP(=O)([O-])OP(=O)([O-])OC[C@H]3O[C@@H](N4C=NC5=C4N=CN=C5N)[C@H](O)[C@@H]3O)[C@@H](O)[C@H]2O)=C1.[H]O[H]
Status: approved, chemically balanced.
Cross-references: MetaCyc RXN-17569

Enzymes curated in Swiss-Prot (4 proteins, 2 organisms):
- Mycolicibacterium goodii (Mycobacterium goodii): mimA, Propane 2-monooxygenase, hydroxylase component large subunit (E9RFS9; experimental; PMID:26293913); mimC, Propane 2-monooxygenase, hydroxylase component small subunit (E9RFT1; experimental; PMID:26293913)
- Mycolicibacterium smegmatis (strain ATCC 700084 / mc(2)155) (Mycobacterium smegmatis): mimA, Propane 2-monooxygenase, hydroxylase component large subunit (A0QTU8; experimental; PMID:26293913); mimC, Propane 2-monooxygenase, hydroxylase component small subunit (I7FA35; experimental; PMID:26293913)

Literature: PMID:26293913
